Organism: Homo sapiens
Source: PhosphoSitePlus regulatory sites

Modified sites with a known effect (48):
- R2 dimethylation: ______ArTKQTARK | domain Histone | function: molecular association, regulation | protein binding: PHF21A (disrupted); ING2 (disrupted); AIRE (disrupted); RAG2 (induced) | PMID 20190764
- T3 phosphorylation: _____ARtKQTARKS | domain Histone | function: molecular association, regulation; enzymatic activity, inhibited; intracellular localization | process: cell cycle regulation; cell growth, induced; chromatin organization, altered; cytoskeletal reorganization; transcription, inhibited; signaling pathway regulation | protein binding: TAF140 (disrupted); PHF21A (disrupted); JMJD2A (disrupted); ING2 (disrupted); RAG2 (disrupted); Survivin (induced); AIRE (disrupted) | PMID 15846065; 17084365; 17938195; 19187761; 20190764; 20705812; 20929775; 20953165; 21658950; 21820363; 29138236; 38354523
- K4 trimethylation: ____ARTkQTARKST | domain Histone | function: molecular association, regulation; acetylation; ubiquitination; methylation; intracellular localization | process: cell cycle regulation; carcinogenesis, induced; carcinogenesis, inhibited; cell motility, induced; apoptosis, induced; cell growth, inhibited; transcription, induced; transcription, altered; signaling pathway regulation; DNA repair, induced; cell differentiation, induced; chromatin organization, altered; cell growth, induced; transcription, inhibited | protein binding: UHRF1 (induced); requiem (disrupted); CDC45L (disrupted); TAF140 (induced); ING2 (induced); RBBP4 (disrupted); TBP (induced); FALZ (induced); STAT1 (induced); ING4 (induced); GATAD1 (induced); GADD45A (induced); RCOR1 (induced); C17orf49 (induced); MLL (induced); RAG2 (induced); H2AZ (induced); GCN5 (induced); FOXA2 (induced); H2AFV (induced); CCDC101 (induced); PHF8 (induced); DPF3 (disrupted); FALZ iso4 (induced); JMJD2A (induced); ING1 (induced); HCFC1 (induced); TRRAP (induced) | other binding: DNA (induced) | PMID 16728974; 16728976; 16878130; 17305432; 17310985; 17351631; 17363312; 17567990; 18234970; 18701507; 18787082; 19021773; 19187765; 19229332; 19473514; 19503595; 19523850; 19524534; 19546172; 19734945; 19805358; 19885928; 19935671; 20003410; 20033197; 20043883; 20046871; 20053357; 20053926; 20080105; 20093418; 20190764; 20346720; 20404096; 20421419; 20452361; 20484083; 20548336; 20613843; 20818375; 20850016; 20953165; 20959362; 21059703; 21489993; 21565979; 22978410; 23159437; 23285160; 23353889; 23388825; 23408432; 23423141; 23518351; 25591470; 25656485; 26301496; 26783963; 28534516; 31685992; 33109187; 34155378; 35322029; 35346195; 35409160; 36060800
- K4 ubiquitylation: ____ARTkQTARKST | function: protein degradation | process: carcinogenesis, induced; chromatin organization, altered; cell growth, induced; transcription, induced | PMID 28507061
- K4 dimethylation: ____ARTkQTARKST | domain Histone | function: molecular association, regulation; acetylation; methylation; intracellular localization | process: cell cycle regulation; carcinogenesis, inhibited; apoptosis, induced; cell growth, inhibited; transcription, induced; transcription, altered; signaling pathway regulation; DNA repair, induced; cell differentiation, induced; chromatin organization, altered; cell growth, induced; transcription, inhibited | protein binding: CDC73 (induced); PHF23 (induced); PHF2 (induced); WDR5 (induced); PHF12 (induced); RBBP4 (disrupted); FALZ (induced); ING4 (induced); TIF1G (induced); CHD-7 (induced); SH2BP1 (induced); PHF21A (induced); JADE3 (induced); MLL (induced); CCDC101 (induced); RBBP5 (induced); PHF8 (induced); PAF (induced); FALZ iso4 (induced); PHF14 (induced); RAI1 (induced); CHD-1 (induced) | note: expression of genes in clusters 8 and 9 by cooperating with H4K16ac, H3K4me2, and H3K4me3 at the transcription start sites (TSSs); H1 linker histone inhibits H3K4 dimethylation and promotes epigenetic silencing;  promotes centromeric transcription and increased R-loop formation in response to DSBs; HR factors recruitment at centromeric DSBs in G1 and G2 | PMID 15620353; 16728976; 17305432; 17310985; 17351631; 17363312; 17567990; 17636034; 17968314; 18701507; 19021773; 19187765; 19229332; 19251738; 19337993; 19460472; 19473514; 19717977; 19805358; 19885928; 19889207; 19935671; 20033197; 20043883; 20228790; 20404096; 20452361; 20473313; 20484083; 20546607; 20548336; 20850016; 20959362; 23285160; 23302691; 34853474; 35409160
- K4 acetylation: ____ARTkQTARKST | domain Histone | process: cell cycle regulation; carcinogenesis, induced; carcinogenesis, inhibited; apoptosis, induced; transcription, induced; signaling pathway regulation | note: CIL-102 activation of the JNK1/2 pathway and p300/CBP acetylation of H3K4 | PMID 20546607; 26783963; 28068431
- K4 monomethylation: ____ARTkQTARKST | domain Histone | function: acetylation; molecular association, regulation; intracellular localization | process: cell cycle regulation; carcinogenesis, inhibited; apoptosis, induced; cell growth, inhibited; transcription, induced; chromatin organization, altered; cell differentiation, induced; transcription, inhibited | protein binding: FOXA2 (induced); CHD-7 (induced); RBBP4 (disrupted); FALZ iso4 (induced); FALZ (induced); STAT1 (induced); ING4 (induced) | PMID 15620353; 16728976; 17363312; 18787082; 19021773; 19187765; 19251738; 19805358; 20548336
- K4 methylation: ____ARTkQTARKST | domain Histone | function: molecular association, regulation; acetylation; intracellular localization; methylation | process: carcinogenesis, induced; cell motility, induced; cell growth, induced; cell differentiation, induced; chromatin organization, altered; transcription, induced; transcription, altered | protein binding: CHD-7 (induced); HDAC1 (disrupted); MTA2 (disrupted); HP1 alpha (disrupted) | other binding: DNA (induced) | note: epithelial-mesenchymal transition (EMT), facilitated the H3K4me demethylation; promotes H3K4 methylation; decreases H3K27 trimethylation | PMID 11779497; 11850410; 12482974; 17391001; 18628788; 19251738; 19377461; 20829218; 20959362; 23772023; 27572339; 27716482
- T6 phosphorylation: __ARTKQtARKSTGG | domain Histone | function: molecular association, regulation; methylation | process: apoptosis, inhibited; transcription, induced | protein binding: PHF21A (disrupted); ING2 (disrupted); RAG2 (disrupted); AIRE (disrupted) | note: high phosphorylation levels associated with a phenotype of resistance to TMZ+Irrad-induced cell death | PMID 20190764; 20228790; 25482560; 25553095
- R8 dimethylation: ARTKQTArKSTGGKA | domain Histone | function: molecular association, regulation; enzymatic activity, inhibited | note: MLL1 reduced methyltransferase activity and binding affinity with substrate with R8-M2 modification as compared to substrate with no modification | PMID 19187761
- R8 methylation: ARTKQTArKSTGGKA | domain Histone | function: acetylation | PMID 15485929
- K9 methylation: RTKQTARkSTGGKAP | domain Histone | function: molecular association, regulation; acetylation; intracellular localization; methylation; phosphorylation | process: chromatin organization, altered; transcription, altered; transcription, inhibited | other binding: DNA (induced); DNA (disrupted) | PMID 10949293; 11779497; 12208844; 12482974; 16774942; 17646159; 19010785; 32528962
- K9 acetylation: RTKQTARkSTGGKAP | domain Histone | function: protein degradation; acetylation; molecular association, regulation; intracellular localization; methylation; enzymatic activity, induced | process: cell cycle regulation; carcinogenesis, induced; carcinogenesis, inhibited; apoptosis, induced; cell growth, inhibited; transcription, induced; transcription, altered; neural plasticity; DNA repair, induced; cell growth, induced; chromatin organization, altered; cell differentiation, induced; transcription, inhibited | protein binding: 14-3-3 zeta (induced); RARB (induced); BRD7 (induced); WSTF (induced); MLL (induced); CRH (induced); CHD-4 (induced); TIF1B (induced); RARA (induced); PCAF (induced); CHD-1 (induced); TIF1G (induced) | other binding: DNA (induced); DNA (disrupted) | note: inhibits H3K9 acetylation | PMID 12482974; 15471871; 16223729; 17305432; 17498659; 17560255; 17567990; 17938209; 17968314; 17980151; 18179771; 18234970; 18418070; 18985155; 19022177; 19187761; 19196836; 19229332; 19248079; 19337993; 19407812; 19477956; 19523850; 19624289; 19787243; 19883641; 19889207; 19935671; 20043883; 20068219; 20080105; 20093418; 20094059; 20159609; 20180972; 20484083; 20720004; 20829218; 20972224; 21059703; 21196933; 21726812; 22144178; 22408259; 23287868; 23423566; 23518351; 26307012; 26310895; 27508876; 28166202; 28167529; 28672915; 29743362; 30463940; 30867409; 31071955; 32528962; 32733069; 33087562; 33172955; 34944721; 36060800; 36165173; 36413416
- K9 dimethylation: RTKQTARkSTGGKAP | domain Histone | function: molecular association, regulation; methylation; enzymatic activity, inhibited; intracellular localization; enzymatic activity, induced | process: cell cycle regulation; cell differentiation, inhibited; carcinogenesis, induced; carcinogenesis, inhibited; cell growth, inhibited; cell motility, induced; cell motility, inhibited; transcription, induced; transcription, altered; cell differentiation, induced; cell growth, induced; chromatin organization, altered; transcription, inhibited | protein binding: CAF-1A (induced); UHRF2 (induced); CHD-4 (induced); KRTAP1-1 (induced); PHF8 (induced); L3MBTL2 (induced); TIF1B (induced); HP1 alpha (induced); ERCC6 (induced); requiem (induced); ANP32B (induced); ANP32A (induced); CBX1 (induced); HP1BP3 (induced) | other binding: DNA (induced) | note: H3K9m3 leads to heterochromatin and proliferation; transcriptional repression; AMPKA2 induced PHF2-S655 phosphorylation suppresses cell migration, invasion, and metastasis. | PMID 16079795; 16732292; 16732293; 16858404; 16982742; 17980151; 18628788; 18701507; 18835819; 19022177; 19187761; 19337993; 19460472; 19477956; 19546172; 19624289; 19706462; 19787243; 19889207; 20080105; 20152814; 20346720; 20421419; 20439491; 20546607; 20547755; 20548336; 21059703; 21532585; 23423566; 23518351; 25535969; 25548279; 25749385; 25789554; 27694900; 28672915; 29539429; 30104358; 30377265; 35293595; 36872368; 37749225
- K9 monomethylation: RTKQTARkSTGGKAP | domain Histone | function: molecular association, regulation; intracellular localization | process: cell cycle regulation; cell differentiation, induced; chromatin organization, altered; transcription, induced; transcription, inhibited | protein binding: L3MBTL2 (induced); CHD-4 (induced) | other binding: DNA (induced) | PMID 16079795; 16732292; 18835819; 19021773; 19022177; 19624289; 19889207; 20548336; 20622854; 29539429
- K9 trimethylation: RTKQTARkSTGGKAP | domain Histone | function: sumoylation; molecular association, regulation; intracellular localization | process: cell cycle regulation; carcinogenesis, induced; apoptosis, induced; cell motility, induced; cell adhesion, induced; cell differentiation, altered; cell growth, induced; transcription, inhibited; cell differentiation, inhibited; transcription, induced; transcription, altered; DNA repair, induced; chromatin organization, altered; cell differentiation, induced; apoptosis, inhibited; cytoskeletal reorganization | protein binding: UHRF1 (induced); CDYL2 (induced); ZNF828 (induced); HSFY1 (induced); MAD2L2 (induced); HP1 alpha (induced); WDR42A (induced); DNMT1 (induced); CBX3 (induced); CBX1 (induced); Tip60 (induced); ORC2 (induced); AGO3 (induced); CHD-4 (induced); POGZ (induced); ZNF470 (induced); RCOR1 (disrupted); CDYL (induced) | other binding: DNA (induced) | PMID 16732292; 16732293; 16858404; 17066076; 17237781; 17968314; 18004385; 18234970; 18701507; 18835819; 19021773; 19022177; 19546172; 19624289; 19706462; 19783983; 19811652; 19889207; 20070858; 20159609; 20221260; 20404330; 20613843; 20716953; 20850016; 21059703; 21156283; 21489993; 24292684; 28674400; 29370823; 30159125; 31015297; 32232334; 32675241; 32908309; 34720086; 35322029; 36461911
- S10 phosphorylation: TKQTARKsTGGKAPR | domain Histone | function: activity, induced; molecular association, regulation; acetylation; intracellular localization; methylation | process: cell cycle regulation; carcinogenesis, induced; apoptosis, induced; transcription, induced; transcription, altered; cell growth, induced; chromatin organization, altered; apoptosis, inhibited; cytoskeletal reorganization; cell growth, altered | protein binding: H2AFV (induced); 14-3-3 zeta (induced); 14-3-3 epsilon (induced); MYST1 (induced); H2AZ (induced); BRD4 (effect not reported); HP1 alpha (disrupted) | other binding: DNA (induced) | PMID 10949293; 11784863; 12039950; 12234980; 12588998; 16222244; 16223729; 16354694; 16651411; 16687578; 17409387; 17643117; 17646159; 17891183; 17938195; 18234970; 18418070; 18418385; 18835819; 19111665; 19766566; 19995936; 20003410; 21389100; 21820363; 21900495; 21900751; 22281053; 24876101; 25535969; 25553095; 25958199; 26607113; 27002159; 27162363; 27582276; 30115982; 30573684; 30626720; 32905768; 33574676; 34570813; 34737366; 37945829; 38365687; 38478612
- T11 phosphorylation: KQTARKStGGKAPRK | domain Histone | function: protein degradation; molecular association, regulation; acetylation; methylation; intracellular localization | process: cell cycle regulation; DNA repair, induced; transcription, induced; transcription, inhibited; transcription, altered | protein binding: RNF8 (induced); H3 (induced); GCN5 (induced) | PMID 18243098; 20948546; 23844048; 28507061; 32112098; 33172955
- K14 acetylation: ARKSTGGkAPRKQLA | domain Histone | function: activity, induced; molecular association, regulation; intracellular localization; protein conformation; enzymatic activity, induced | process: cell cycle regulation; carcinogenesis, induced; carcinogenesis, inhibited; apoptosis, induced; cell growth, inhibited; transcription, induced; transcription, altered; neural plasticity; DNA repair, induced; chromatin organization, altered; cell differentiation, induced; cell growth, induced; transcription, inhibited | protein binding: polybromo 1 (induced); SMARCA2 (induced); SMARCC2 (induced); 14-3-3 zeta (induced); BRD7 (induced); MLL (induced); SMARCA4 (induced); requiem (induced); DPF3 (induced); BRD4 (induced); TIF1G (induced) | other binding: DNA (induced); DNA (disrupted) | note: p53 regulates histone H3K27me3 and H3K9/K14ac in the miR-1246 promoter dependent on recruited JMJD3/EP300/CBP. | PMID 12039950; 16354694; 17305432; 17409387; 17498659; 17560255; 17567990; 18179771; 18234970; 18418070; 18418385; 18985155; 19229332; 19828451; 19889207; 20043883; 20068219; 20080105; 20094059; 20159609; 20224553; 20368734; 20613843; 20720004; 20829218; 21097519; 21196933; 21726812; 21791614; 22144178; 22408259; 23287868; 23653357; 23844048; 26967163; 28166202; 28167529; 28533407; 28716899; 30463940; 31822509; 32188943; 32623337; 32733069; 33408182; 35222362; 36060800; 36165173
- K14 methylation: ARKSTGGkAPRKQLA | domain Histone | process: transcription, induced | note: H3K9ac and H3K4 trimethylation  were marked at  the enhancer, while H3K46 was associated with the gene body where the RNA polymerase II occupied | PMID 20093418
- R17 methylation: STGGKAPrKQLATKA | domain Histone | process: transcription, induced | PMID 11747826; 15345777; 16497732
- R17 dimethylation: STGGKAPrKQLATKA | domain Histone | process: cell differentiation, inhibited; autophagy, induced; transcription, induced | PMID 15471871; 20022955; 23301034; 27309807
- R17 Cit: STGGKAPrKQLATKA | domain Histone | process: transcription, inhibited | note: inhibits the expression of estrogen receptor regulated genes | PMID 26686581
- K18 acetylation: TGGKAPRkQLATKAA | domain Histone | function: molecular association, regulation; acetylation; methylation | process: cell cycle regulation; carcinogenesis, induced; apoptosis, induced; transcription, induced; transcription, altered; DNA repair, induced; chromatin organization, altered; transcription, inhibited | protein binding: RCOR1 (induced); TIF1G (induced) | other binding: DNA (disrupted) | PMID 12498683; 17560255; 18985155; 19196836; 19883641; 20720004; 21726812; 28953875; 31071955; 35222362; 35322029; 36060800
- K23 acetylation: PRKQLATkAARKSAP | domain Histone | function: molecular association, regulation | process: cell cycle regulation; DNA repair, induced; apoptosis, induced; chromatin organization, altered; transcription, induced; transcription, inhibited | protein binding: TIF1G (induced) | other binding: DNA (disrupted) | PMID 20720004; 21726812; 23653357; 35222362; 36060800
- K23 ubiquitylation: PRKQLATkAARKSAP | domain Histone | process: cell cycle regulation | note: regulation of DNA replication during S phase | PMID 25765655
- K27 dimethylation: LATKAARkSAPATGG | domain Histone | process: carcinogenesis, induced; cell differentiation, induced; chromatin organization, altered; transcription, induced; transcription, inhibited | PMID 18628788; 20132554; 20864036; 31015297
- K27 trimethylation: LATKAARkSAPATGG | domain Histone | function: molecular association, regulation; ubiquitination; methylation; intracellular localization | process: cell cycle regulation; carcinogenesis, induced; apoptosis, induced; cell motility, induced; cell adhesion, inhibited; signaling pathway regulation; cell growth, induced; transcription, inhibited; cell differentiation, inhibited; carcinogenesis, inhibited; carcinogenesis, altered; cell growth, inhibited; transcription, induced; transcription, altered; DNA repair, induced; cell differentiation, induced; chromatin organization, altered; cytoskeletal reorganization | protein binding: H2AFV (induced); CDYL2 (induced); RCOR1 (disrupted); CDYL (induced); H2AZ (induced) | PMID 15525528; 17589499; 18628788; 18931660; 19473514; 19477956; 19503595; 19523850; 19717977; 19883641; 20003410; 20033197; 20053926; 20152814; 20159609; 20385584; 20473313; 20543557; 20546607; 20547755; 20850016; 21059703; 21282660; 22897849; 22899583; 23238014; 23273982; 23328481; 23423141; 23772023; 23826380; 23893242; 24474760; 25605023; 25955299; 26263556; 27151441; 27852821; 27965357; 28751304; 28754676; 29371934; 29601581; 31015297; 33328637; 35184652; 35322029; 35694846; 36060800; 36165173; 36220978; 36461911
- K27 monomethylation: LATKAARkSAPATGG | domain Histone | process: apoptosis, induced | note: induced by staurosporine | PMID 19609857
- K27 acetylation: LATKAARkSAPATGG | domain Histone | function: acetylation; molecular association, regulation; intracellular localization | process: cell differentiation, inhibited; cell cycle regulation; carcinogenesis, induced; carcinogenesis, inhibited; apoptosis, induced; transcription, induced; transcription, altered; DNA repair, induced; chromatin organization, altered; transcription, inhibited | protein binding: BRD4 (induced); TIF1G (induced) | other binding: DNA (induced); DNA (disrupted) | PMID 20385584; 20720004; 21282660; 21726812; 23287868; 25941994; 26286207; 28166202; 28630323; 28671020; 28716899; 28751304; 28953875; 29601581; 29698469; 32079144; 35222362; 35792897; 36060800; 37638746; 38095539
- S28 phosphorylation: ATKAARKsAPATGGV | domain Histone | function: molecular association, regulation; intracellular localization | process: chromatin organization, altered; cell differentiation, induced; transcription, induced | protein binding: 14-3-3 zeta (induced); HBXAP (disrupted) | PMID 18418070; 20864036; 21282660; 21820363; 34635673
- K36 acetylation: APATGGVkKPHRYRP | domain Histone | function: molecular association, regulation; intracellular localization | process: chromatin organization, altered; transcription, induced | protein binding: polybromo 1 (induced) | other binding: DNA (induced); DNA (disrupted) | PMID 17189264; 19884317; 20368734; 20720004
- K36 monomethylation: APATGGVkKPHRYRP | domain Histone | process: cell cycle regulation; transcription, induced | note: regulates Cdc45 association at replication origins during S -phase of cell cycle, H3K36me1 increases while H3K36me3 delays association | PMID 16732292; 19521516
- K36 dimethylation: APATGGVkKPHRYRP | domain Histone | function: molecular association, regulation; acetylation | process: cell cycle regulation; carcinogenesis, induced; carcinogenesis, inhibited; cell differentiation, induced; chromatin organization, altered; transcription, induced; transcription, inhibited | protein binding: NBS1 (induced) | note: hemin-mediated differentiation | PMID 16732292; 17589499; 18923077; 20139424; 20417597; 20457893; 25823024; 29682202; 32826945
- K36 trimethylation: APATGGVkKPHRYRP | domain Histone | function: protein degradation; molecular association, regulation; acetylation; intracellular localization | process: cell cycle regulation; DNA repair, induced; chromatin organization, altered; transcription, induced; transcription, inhibited; transcription, altered | protein binding: MSH6 (induced); PHF1 (induced); WHSC1 (induced); NSD1 (induced); PALB2 (induced); MORF4L1 (induced); N-PAC (induced) | other binding: DNA (induced) | PMID 16732292; 18923077; 19021773; 19521516; 19935671; 20093418; 20139424; 20850016; 23273982; 26602815; 27476967; 28648780; 28663576; 28673974; 28753426; 29682202
- K37 acetylation: PATGGVKkPHRYRPG | domain Histone | function: molecular association, regulation | process: chromatin organization, altered | other binding: DNA (disrupted) | PMID 20720004
- Y41 phosphorylation: GVKKPHRyRPGTVAL | domain Histone | function: molecular association, regulation | process: chromatin organization, altered; apoptosis, inhibited; transcription, induced; transcription, altered | protein binding: SMARCA4 (induced); HP1 alpha (disrupted) | PMID 19783980; 21156283; 25553095; 27275536; 27799566; 32232334
- T45 phosphorylation: PHRYRPGtVALREIR | domain Histone | function: molecular association, regulation | process: apoptosis, induced; transcription, altered | other binding: DNA (induced) | note: repression of E-cadherin expression, upregulation of fibronectin expression | PMID 19363025; 22158034
- K56 acetylation: REIRRYQkSTELLIR | domain Histone | function: molecular association, regulation; intracellular localization | process: cell cycle regulation; cell differentiation, inhibited; carcinogenesis, induced; apoptosis, induced; transcription, induced; transcription, altered; cell differentiation, altered; DNA repair, induced; chromatin organization, altered; DNA repair, altered; cell growth, altered | protein binding: SMAD4 (induced); SMAD2 (induced); SMAD3 (induced) | other binding: DNA (induced); DNA (disrupted) | note: Hdac1/2 knock-out thymocytes: importnant for T-cell development and genomic stability; increased upon successful completion of DNA repair   ;  HDACi panobinostat induced apoptosis in K562 and K562-IR cells | PMID 19250903; 19270680; 19407812; 19411844; 19625767; 19818718; 20100606; 20347425; 20462404; 20520775; 20587414; 23287868; 26255936; 31071955; 31815277
- S57 phosphorylation: EIRRYQKsTELLIRK | domain Histone | process: DNA repair, altered; transcription, altered; cell growth, altered | PMID 20520775
- K79 trimethylation: REIAQDFkTDLRFQS | domain Histone | process: cell cycle regulation; carcinogenesis, induced; cell growth, induced; chromatin organization, altered; cytoskeletal reorganization; transcription, inhibited | note: indicator of mitosis and tumor cell proliferation; regulates chromosome seggregation and cell senescence; regulates nucleosome dynamics | PMID 19805358; 22190683; 23227340
- K79 monomethylation: REIAQDFkTDLRFQS | domain Histone | function: molecular association, regulation | process: chromatin organization, altered; transcription, inhibited | protein binding: L3MBTL iso4 (induced) | note: regulates nucleosome dynamics | PMID 19805358; 23583077
- K79 dimethylation: REIAQDFkTDLRFQS | domain Histone | function: protein stabilization; molecular association, regulation; methylation; protein conformation | process: carcinogenesis, induced; carcinogenesis, inhibited; cell growth, induced; chromatin organization, altered; transcription, induced; transcription, altered; transcription, inhibited | protein binding: L3MBTL iso4 (induced); DOT1L (induced); 53BP1 (induced) | note: ubiquitin and nucleosome acidic patch binding by DOT1L are required for cell proliferation in a leukemia model; regulation genes that control the host-response against infection which can be modulated by Pinometostat | PMID 17190600; 18794842; 18977325; 19734945; 19805358; 20348416; 23361907; 23412334; 23583077; 31727944; 35172132
- K79 methylation: REIAQDFkTDLRFQS | domain Histone | function: molecular association, regulation | protein binding: 53BP1 (induced) | PMID 15525939
- T80 phosphorylation: EIAQDFKtDLRFQSS | domain Histone | process: cell cycle regulation; cell growth, induced | note: indicator of mitosis and tumor cell proliferation | PMID 23227340
- K115 acetylation: NLCAIHAkRVTIMPK | domain Histone | function: molecular association, regulation | process: chromatin organization, altered | protein binding: polybromo 1 (induced) | other binding: DNA (disrupted) | note: acetylation facilitates nucleosome repositioning; varying site specificity binding for each bromodomain 1-6 | PMID 19520870; 20368734
- K122 ubiquitylation: KRVTIMPkDIQLARR | domain Histone | function: molecular association, regulation | protein binding: SMARCC2 (disrupted) | note: cryo-EM;  Rsc4 in yeast | PMID 32188943
- K122 acetylation: KRVTIMPkDIQLARR | domain Histone | function: molecular association, regulation | process: chromatin organization, altered | protein binding: polybromo 1 (induced); SMAD4 (induced); SMAD2 (induced); SMAD3 (induced) | other binding: DNA (disrupted) | note: acetylation facilitates nucleosome repositioning; varying site specificity binding for each bromodomain 1-6 | PMID 19520870; 20368734; 31815277

Protein: H3C1 (H3 clustered histone 1)
Protein type: DNA-binding
UniProt: P68431
